Eda (MGI:MGI:1195272)
GO-CAM causal activity model. Organism: Mus musculus.

Annotated activities:
- Eda acts causally upstream of or within positive regulation of non-canonical NF-kappaB signal transduction [direct assay: PMID 12629675]
- Eda acts causally upstream of or within hair follicle development (results in development of vibrissa) [mutant phenotype: PMID 544312]
- Eda acts causally upstream of or within pigmentation [mutant phenotype: MGI:MGI:65389]
- Eda acts causally upstream of or within hair follicle development [mutant phenotype: PMID 18689798]
- Eda acts causally upstream of or within gene expression (occurs in elbow skin) [mutant phenotype: PMID 17673451]
- Eda acts causally upstream of or within cell-matrix adhesion [direct assay: PMID 10534613]
- Eda acts causally upstream of or within positive regulation of gene expression [direct assay: PMID 18508042]
- Eda acts causally upstream of or within odontogenesis of dentin-containing tooth [mutant phenotype: PMID 10610025]
- Eda acts causally upstream of or within trachea gland development (results in development of trachea gland) [mutant phenotype: PMID 15973734]
- Eda acts causally upstream of or within pigmentation (occurs in hair) [mutant phenotype: PMID 4561716]
- Eda acts causally upstream of or within positive regulation of canonical Wnt signaling pathway [mutant phenotype: PMID 19619491]
- Eda acts causally upstream of or within positive regulation of canonical NF-kappaB signal transduction [mutant phenotype: PMID 18689798]
- Eda acts causally upstream of or within hair follicle placode formation (results in formation of anatomical entity skin) [genetic interaction: PMID 19619491]
- Eda acts causally upstream of or within skin development (results in development of elbow skin) [mutant phenotype: PMID 17673451]
- Eda acts causally upstream of or within salivary gland cavitation [direct assay: PMID 12629675]
Other statements:
- Eda (located in apical part of cell) [direct assay: PMID 12629675]
- Eda (located in endoplasmic reticulum membrane) [direct assay: PMID 10534613]
- Eda (located in plasma membrane) [direct assay: PMID 10534613]